Citrate Cycle  TCA in an organism that the file does not name
Subsystem of OptFlux repository model iAI549, a genome-scale metabolic model of an organism that the file does not name. It holds 9 reactions and 14 genes.

1. aconitase, EC 4.2.1.3
   Citrate <=> Isocitrate  (cytosol)
   Genes: 93 and 94 and 218 and 219

2. isocitrate dehydrogenase NADP, EC 1.1.1.42
   Isocitrate + NADP+ <=> 2 Oxoglutarate + CO2 + Nicotinamide adenine dinucleotide phosphate reduced  (cytosol)
   Genes: 95

3. 2 oxoglutarate synthase, EC 1.2.7.3
   2 Oxoglutarate + CoA + 2 ferredoxin oxidized 24Fe 4S <=> CO2 + 2 ferredoxin reduced 24Fe 4S + H + Succinyl CoA  (cytosol)
   Genes: 181 and 182 and 183 and 184

4. pyruvate synthase, EC 1.2.7.1
   CoA + 2 ferredoxin oxidized 24Fe 4S + Pyruvate <=> Acetyl CoA + CO2 + 2 ferredoxin reduced 24Fe 4S + H  (cytosol)
   Genes: 181 and 182 and 183 and 184

5. succinyl CoA synthetase ADP forming, EC 6.2.1.5
   ATP + CoA + Succinate <=> ADP + Phosphate + Succinyl CoA  (cytosol)
   Genes: 419

6. succinate dehydrogenase menaquinone 7, EC 1.3.5.1
   Menaquinone 7 + Succinate <=> Fumarate + Menaquinol 7  (cytosol)
   Genes: 420

7. fumarase, EC 4.2.1.2
   Fumarate + H2O <=> L Malate  (cytosol)
   Genes: 98 and 97

8. malate dehydrogenase, EC 1.1.1.37
   L Malate + NAD+ <=> H + Nicotinamide adenine dinucleotide reduced + Oxaloacetate  (cytosol)
   Genes: 96

9. 2 methylisocitrate hydratase, EC 4.2.1.99
   cis 2 Methylaconitate + H2O => Methylisocitrate  (cytosol)
   Genes: 93 and 94 and 218 and 219